Excess glucose and fatty-acid exposure linked to reduction of AMPK and consequent inflammation and fibrosis
Obesity, oxidative stress, and fibrosis in chronic kidney disease. Kumar Sharma. Kidney Int Suppl (2011). 2014 Nov;4(1):113-117. PMC4220515, Figure 1

Excess glucose and fatty-acid exposure linked to reduction of AMPK and consequent inflammation and fibrosis. Increased caloric exposure may lead to a reduction in AMP/ATP ratio and reduced 5′-AMP activated protein kinase (AMPK) activity. Reduced AMPK has been linked to increased activity of NFkB and nuclear translocation of USF1. NFkB can stimulate the NAPDH oxidase system, whereas USF1 mediates transforming growth factor-beta 1 (TGF-β1) gene transcription under high-glucose conditions. Stimulation of AMPK via adiponectin/LKB1 or various agonists (aminoimidazole-4-carbox-amide-1-beta-D-ribofuranoside (AICAR)) or modulators of AMPK (metformin, weight loss, exercise) can block NFkB activation and USF1 nuclear translocation. In addition, the role of the AMPK-PGC-1α-mitochondrial biogenesis pathway is likely further regulating inflammation and fibrosis via unclear pathways.

Possible Homo sapiens genes, matched automatically to the figure's text: ADIPOR1, APPL1, SMAD4
